jinfukang (part 10 of 14)
Homo sapiens, Comparative Toxicogenomics Database, MeSH C544151

- [Cisplatin co-treated with jinfukang] results in decreased expression of PDE3A mRNA (PMID 27392435)
- [Cisplatin co-treated with jinfukang] results in increased expression of PDE4C mRNA (PMID 27392435)
- [Cisplatin co-treated with jinfukang] results in decreased expression of PDE4D mRNA (PMID 27392435)
- [Cisplatin co-treated with jinfukang] results in decreased expression of PDE5A mRNA (PMID 27392435)
- [Cisplatin co-treated with jinfukang] results in increased expression of PDE6G mRNA (PMID 27392435)
- [Cisplatin co-treated with jinfukang] results in decreased expression of PDE7B mRNA (PMID 27392435)
- [Cisplatin co-treated with jinfukang] results in increased expression of PDGFA-DT mRNA (PMID 27392435)
- [Cisplatin co-treated with jinfukang] results in decreased expression of PDGFB mRNA (PMID 27392435)
- [Cisplatin co-treated with jinfukang] results in decreased expression of PDGFC mRNA (PMID 27392435)
- [Cisplatin co-treated with jinfukang] results in decreased expression of PDIA2 mRNA (PMID 27392435)
- [Cisplatin co-treated with jinfukang] results in increased expression of PDIA4 mRNA (PMID 27392435)
- [Cisplatin co-treated with jinfukang] results in increased expression of PDIA5 mRNA (PMID 27392435)
- [Cisplatin co-treated with jinfukang] results in increased expression of PDLIM1 mRNA (PMID 27392435)
- [Cisplatin co-treated with jinfukang] results in decreased expression of PDLIM5 mRNA (PMID 27392435)
- [Cisplatin co-treated with jinfukang] results in decreased expression of PDRG1 mRNA (PMID 27392435)
- [Cisplatin co-treated with jinfukang] results in decreased expression of PDSS1 mRNA (PMID 27392435)
- [Cisplatin co-treated with jinfukang] results in increased expression of PDZD4 mRNA (PMID 27392435)
- Cisplatin promotes the reaction [jinfukang results in decreased expression of PEA15 mRNA] (PMID 27392435)
- jinfukang promotes the reaction [Cisplatin results in decreased expression of PEA15 mRNA] (PMID 27392435)
- [Cisplatin co-treated with jinfukang] results in decreased expression of PEAK1 mRNA (PMID 27392435)
- [Cisplatin co-treated with jinfukang] results in decreased expression of PEDS1-UBE2V1 mRNA (PMID 27392435)
- [Cisplatin co-treated with jinfukang] results in increased expression of PELI3 mRNA (PMID 27392435)
- [Cisplatin co-treated with jinfukang] results in decreased expression of PER1 mRNA (PMID 27392435)
- [Cisplatin co-treated with jinfukang] results in decreased expression of PER3 mRNA (PMID 27392435)
- [Cisplatin co-treated with jinfukang] results in increased expression of PERP mRNA (PMID 27392435)
- [Cisplatin co-treated with jinfukang] results in increased expression of PEX10 mRNA (PMID 27392435)
- [Cisplatin co-treated with jinfukang] results in decreased expression of PEX13 mRNA (PMID 27392435)
- [Cisplatin co-treated with jinfukang] results in increased expression of PEX7 mRNA (PMID 27392435)
- [Cisplatin co-treated with jinfukang] results in increased expression of PFKFB2 mRNA (PMID 27392435)
- [Cisplatin co-treated with jinfukang] results in increased expression of PFKL mRNA (PMID 27392435)
- [Cisplatin co-treated with jinfukang] results in increased expression of PFN4 mRNA (PMID 27392435)
- [Cisplatin co-treated with jinfukang] results in increased expression of PGAP1 mRNA (PMID 27392435)
- [Cisplatin co-treated with jinfukang] results in increased expression of PGAP2 mRNA (PMID 27392435)
- [Cisplatin co-treated with jinfukang] results in increased expression of PGD mRNA (PMID 27392435)
- [Cisplatin co-treated with jinfukang] results in increased expression of PGF mRNA (PMID 27392435)
- [Cisplatin co-treated with jinfukang] results in increased expression of PGGHG mRNA (PMID 27392435)
- [Cisplatin co-treated with jinfukang] results in decreased expression of PGM2L1 mRNA (PMID 27392435)
- [Cisplatin co-treated with jinfukang] results in increased expression of PGP mRNA (PMID 27392435)
- [Cisplatin co-treated with jinfukang] results in increased expression of PGPEP1 mRNA (PMID 27392435)
- [Cisplatin co-treated with jinfukang] results in increased expression of PHETA1 mRNA (PMID 27392435)
- [Cisplatin co-treated with jinfukang] results in increased expression of PHEX mRNA (PMID 27392435)
- [Cisplatin co-treated with jinfukang] results in decreased expression of PHF19 mRNA (PMID 27392435)
- [Cisplatin co-treated with jinfukang] results in decreased expression of PHF21B mRNA (PMID 27392435)
- [Cisplatin co-treated with jinfukang] results in increased expression of PHF7 mRNA (PMID 27392435)
- Cisplatin promotes the reaction [jinfukang results in decreased expression of PHLDA1 mRNA] (PMID 27392435)
- jinfukang promotes the reaction [Cisplatin results in decreased expression of PHLDA1 mRNA] (PMID 27392435)
- [Cisplatin co-treated with jinfukang] results in decreased expression of PHLDB1 mRNA (PMID 27392435)
- [Cisplatin co-treated with jinfukang] results in decreased expression of PHLDB2 mRNA (PMID 27392435)
- [Cisplatin co-treated with jinfukang] results in decreased expression of PHLPP1 mRNA (PMID 27392435)
- [Cisplatin co-treated with jinfukang] results in decreased expression of PHLPP2 mRNA (PMID 27392435)
- [Cisplatin co-treated with jinfukang] results in increased expression of PHYH mRNA (PMID 27392435)
- [Cisplatin co-treated with jinfukang] results in increased expression of PI4KAP1 mRNA (PMID 27392435)
- [Cisplatin co-treated with jinfukang] results in increased expression of PI4KAP2 mRNA (PMID 27392435)
- [Cisplatin co-treated with jinfukang] results in decreased expression of PIBF1 mRNA (PMID 27392435)
- [Cisplatin co-treated with jinfukang] results in increased expression of PIDD1 mRNA (PMID 27392435)
- [Cisplatin co-treated with jinfukang] results in decreased expression of PIGA mRNA (PMID 27392435)
- [Cisplatin co-treated with jinfukang] results in increased expression of PIGF mRNA (PMID 27392435)
- [Cisplatin co-treated with jinfukang] results in increased expression of PIGV mRNA (PMID 27392435)
- [Cisplatin co-treated with jinfukang] results in increased expression of PIGZ mRNA (PMID 27392435)
- [Cisplatin co-treated with jinfukang] results in increased expression of PIK3C2B mRNA (PMID 27392435)
- [Cisplatin co-treated with jinfukang] results in decreased expression of PIK3C3 mRNA (PMID 27392435)
- [Cisplatin co-treated with jinfukang] results in increased expression of PIK3R2 mRNA (PMID 27392435)
- [Cisplatin co-treated with jinfukang] results in decreased expression of PILRA mRNA (PMID 27392435)
- [Cisplatin co-treated with jinfukang] results in decreased expression of PIM1 mRNA (PMID 27392435)
- [Cisplatin co-treated with jinfukang] results in increased expression of PIM2 mRNA (PMID 27392435)
- [Cisplatin co-treated with jinfukang] results in increased expression of PIP5KL1 mRNA (PMID 27392435)
- [Cisplatin co-treated with jinfukang] results in increased expression of PIR mRNA (PMID 27392435)
- [Cisplatin co-treated with jinfukang] results in decreased expression of PITHD1 mRNA (PMID 27392435)
- [Cisplatin co-treated with jinfukang] results in decreased expression of PITPNB mRNA (PMID 27392435)
- [Cisplatin co-treated with jinfukang] results in decreased expression of PITPNM3 mRNA (PMID 27392435)
- [Cisplatin co-treated with jinfukang] results in decreased expression of PITX1 mRNA (PMID 27392435)
- [Cisplatin co-treated with jinfukang] results in increased expression of PJVK mRNA (PMID 27392435)
- [Cisplatin co-treated with jinfukang] results in increased expression of PKMYT1 mRNA (PMID 27392435)
- [Cisplatin co-treated with jinfukang] results in decreased expression of PKP2 mRNA (PMID 27392435)
- [Cisplatin co-treated with jinfukang] results in increased expression of PLA1A mRNA (PMID 27392435)
- [Cisplatin co-treated with jinfukang] results in increased expression of PLA2G4B mRNA (PMID 27392435)
- [Cisplatin co-treated with jinfukang] results in decreased expression of PLA2G4C mRNA (PMID 27392435)
- [Cisplatin co-treated with jinfukang] results in increased expression of PLA2G6 mRNA (PMID 27392435)
- [Cisplatin co-treated with jinfukang] results in increased expression of PLAAT2 mRNA (PMID 27392435)
- [Cisplatin co-treated with jinfukang] results in increased expression of PLAAT3 mRNA (PMID 27392435)
- [Cisplatin co-treated with jinfukang] results in increased expression of PLAAT4 mRNA (PMID 27392435)
- [Cisplatin co-treated with jinfukang] results in decreased expression of PLAC8L1 mRNA (PMID 27392435)
- [Cisplatin co-treated with jinfukang] results in decreased expression of PLAG1 mRNA (PMID 27392435)
- [Cisplatin co-treated with jinfukang] results in increased expression of PLAT mRNA (PMID 27392435)
- [Cisplatin co-treated with jinfukang] results in decreased expression of PLAUR mRNA (PMID 27392435)
- [Cisplatin co-treated with jinfukang] results in decreased expression of PLCB4 mRNA (PMID 27392435)
- [Cisplatin co-treated with jinfukang] results in increased expression of PLCD1 mRNA (PMID 27392435)
- [Cisplatin co-treated with jinfukang] results in increased expression of PLCD3 mRNA (PMID 27392435)
- [Cisplatin co-treated with jinfukang] results in increased expression of PLCL2 mRNA (PMID 27392435)
- [Cisplatin co-treated with jinfukang] results in increased expression of PLCXD2 mRNA (PMID 27392435)
- [Cisplatin co-treated with jinfukang] results in increased expression of PLD2 mRNA (PMID 27392435)
- [Cisplatin co-treated with jinfukang] results in increased expression of PLD3 mRNA (PMID 27392435)
- [Cisplatin co-treated with jinfukang] results in increased expression of PLD5 mRNA (PMID 27392435)
- [Cisplatin co-treated with jinfukang] results in decreased expression of PLEK2 mRNA (PMID 27392435)
- [Cisplatin co-treated with jinfukang] results in decreased expression of PLEKHA7 mRNA (PMID 27392435)
- [Cisplatin co-treated with jinfukang] results in increased expression of PLEKHA8 mRNA (PMID 27392435)
- Cisplatin promotes the reaction [jinfukang results in increased expression of PLEKHF1 mRNA] (PMID 27392435)
- jinfukang promotes the reaction [Cisplatin results in increased expression of PLEKHF1 mRNA] (PMID 27392435)
- [Cisplatin co-treated with jinfukang] results in increased expression of PLEKHG1 mRNA (PMID 27392435)
- [Cisplatin co-treated with jinfukang] results in decreased expression of PLEKHG2 mRNA (PMID 27392435)
- [Cisplatin co-treated with jinfukang] results in increased expression of PLEKHG4 mRNA (PMID 27392435)
- [Cisplatin co-treated with jinfukang] results in increased expression of PLEKHG5 mRNA (PMID 27392435)
- [Cisplatin co-treated with jinfukang] results in increased expression of PLIN2 mRNA (PMID 27392435)
- [Cisplatin co-treated with jinfukang] results in increased expression of PLIN4 mRNA (PMID 27392435)
- [Cisplatin co-treated with jinfukang] results in increased expression of PLK3 mRNA (PMID 27392435)
- [Cisplatin co-treated with jinfukang] results in increased expression of PLLP mRNA (PMID 27392435)
- [Cisplatin co-treated with jinfukang] results in decreased expression of PLOD2 mRNA (PMID 27392435)
- [Cisplatin co-treated with jinfukang] results in decreased expression of PLPP3 mRNA (PMID 27392435)
- [Cisplatin co-treated with jinfukang] results in increased expression of PLPP5 mRNA (PMID 27392435)
- [Cisplatin co-treated with jinfukang] results in increased expression of PLPPR3 mRNA (PMID 27392435)
- [Cisplatin co-treated with jinfukang] results in decreased expression of PLS3 mRNA (PMID 27392435)
- [Cisplatin co-treated with jinfukang] results in increased expression of PLSCR3 mRNA (PMID 27392435)
- [Cisplatin co-treated with jinfukang] results in increased expression of PLTP mRNA (PMID 27392435)
- [Cisplatin co-treated with jinfukang] results in decreased expression of PLXNA2 mRNA (PMID 27392435)
- [Cisplatin co-treated with jinfukang] results in increased expression of PLXNB1 mRNA (PMID 27392435)
- [Cisplatin co-treated with jinfukang] results in increased expression of PLXNB3 mRNA (PMID 27392435)
- [Cisplatin co-treated with jinfukang] results in increased expression of PMEL mRNA (PMID 27392435)
- [Cisplatin co-treated with jinfukang] results in decreased expression of PMEPA1 mRNA (PMID 27392435)
- [Cisplatin co-treated with jinfukang] results in increased expression of PML mRNA (PMID 27392435)
- [Cisplatin co-treated with jinfukang] results in decreased expression of PMP22 mRNA (PMID 27392435)
- [Cisplatin co-treated with jinfukang] results in increased expression of PMPCA mRNA (PMID 27392435)
- [Cisplatin co-treated with jinfukang] results in increased expression of PMS2 mRNA (PMID 27392435)
- [Cisplatin co-treated with jinfukang] results in increased expression of PMS2P4 mRNA (PMID 27392435)
- [Cisplatin co-treated with jinfukang] results in increased expression of PNKD mRNA (PMID 27392435)
- [Cisplatin co-treated with jinfukang] results in increased expression of PNMA8A mRNA (PMID 27392435)
- [Cisplatin co-treated with jinfukang] results in increased expression of PNPO mRNA (PMID 27392435)
- [Cisplatin co-treated with jinfukang] results in increased expression of PODXL mRNA (PMID 27392435)
- [Cisplatin co-treated with jinfukang] results in increased expression of PODXL2 mRNA (PMID 27392435)
- [Cisplatin co-treated with jinfukang] results in increased expression of POFUT3 mRNA (PMID 27392435)
- [Cisplatin co-treated with jinfukang] results in decreased expression of POGLUT3 mRNA (PMID 27392435)
- Cisplatin promotes the reaction [jinfukang results in decreased expression of POLA1 mRNA] (PMID 27392435)
- jinfukang promotes the reaction [Cisplatin results in decreased expression of POLA1 mRNA] (PMID 27392435)
- [Cisplatin co-treated with jinfukang] results in increased expression of POLA2 mRNA (PMID 27392435)
- [Cisplatin co-treated with jinfukang] results in increased expression of POLH mRNA (PMID 27392435)
- [Cisplatin co-treated with jinfukang] results in decreased expression of POLK mRNA (PMID 27392435)
- [Cisplatin co-treated with jinfukang] results in increased expression of POLR2H mRNA (PMID 27392435)
- [Cisplatin co-treated with jinfukang] results in increased expression of POLR3GL mRNA (PMID 27392435)
- [Cisplatin co-treated with jinfukang] results in increased expression of POMGNT1 mRNA (PMID 27392435)
- [Cisplatin co-treated with jinfukang] results in increased expression of POMGNT2 mRNA (PMID 27392435)
- [Cisplatin co-treated with jinfukang] results in decreased expression of POMT2 mRNA (PMID 27392435)
- [Cisplatin co-treated with jinfukang] results in increased expression of POP5 mRNA (PMID 27392435)
- [Cisplatin co-treated with jinfukang] results in decreased expression of POPDC2 mRNA (PMID 27392435)
- [Cisplatin co-treated with jinfukang] results in increased expression of POR mRNA (PMID 27392435)
- [Cisplatin co-treated with jinfukang] results in increased expression of PORCN mRNA (PMID 27392435)
- [Cisplatin co-treated with jinfukang] results in increased expression of POU3F1 mRNA (PMID 27392435)
- [Cisplatin co-treated with jinfukang] results in decreased expression of POU6F1 mRNA (PMID 27392435)
- [Cisplatin co-treated with jinfukang] results in decreased expression of PPA1 mRNA (PMID 27392435)
- [Cisplatin co-treated with jinfukang] results in decreased expression of PPAN-P2RY11 mRNA (PMID 27392435)
- [Cisplatin co-treated with jinfukang] results in increased expression of PPARA mRNA (PMID 27392435)
- [Cisplatin co-treated with jinfukang] results in increased expression of PPCS mRNA (PMID 27392435)
- [Cisplatin co-treated with jinfukang] results in decreased expression of PPIL4 mRNA (PMID 27392435)
- [Cisplatin co-treated with jinfukang] results in decreased expression of PPM1B mRNA (PMID 27392435)
- Cisplatin promotes the reaction [jinfukang results in increased expression of PPM1F mRNA] (PMID 27392435)
- jinfukang promotes the reaction [Cisplatin results in increased expression of PPM1F mRNA] (PMID 27392435)
- [Cisplatin co-treated with jinfukang] results in increased expression of PPM1J mRNA (PMID 27392435)
- [Cisplatin co-treated with jinfukang] results in decreased expression of PPM1K mRNA (PMID 27392435)
- [Cisplatin co-treated with jinfukang] results in decreased expression of PPM1L mRNA (PMID 27392435)
- [Cisplatin co-treated with jinfukang] results in increased expression of PPM1M mRNA (PMID 27392435)
- [Cisplatin co-treated with jinfukang] results in decreased expression of PPP1R12A mRNA (PMID 27392435)
- [Cisplatin co-treated with jinfukang] results in decreased expression of PPP1R13B mRNA (PMID 27392435)
- [Cisplatin co-treated with jinfukang] results in increased expression of PPP1R14A mRNA (PMID 27392435)
- [Cisplatin co-treated with jinfukang] results in decreased expression of PPP1R14B mRNA (PMID 27392435)
- [Cisplatin co-treated with jinfukang] results in decreased expression of PPP1R15A mRNA (PMID 27392435)
- [Cisplatin co-treated with jinfukang] results in decreased expression of PPP1R1C mRNA (PMID 27392435)
- [Cisplatin co-treated with jinfukang] results in decreased expression of PPP1R3B mRNA (PMID 27392435)
- [Cisplatin co-treated with jinfukang] results in increased expression of PPP1R3E mRNA (PMID 27392435)
- [Cisplatin co-treated with jinfukang] results in decreased expression of PPP1R3F mRNA (PMID 27392435)
- [Cisplatin co-treated with jinfukang] results in decreased expression of PPP1R9A mRNA (PMID 27392435)
- [Cisplatin co-treated with jinfukang] results in decreased expression of PPP2R2A mRNA (PMID 27392435)
- [Cisplatin co-treated with jinfukang] results in decreased expression of PPP2R5C mRNA (PMID 27392435)
- [Cisplatin co-treated with jinfukang] results in decreased expression of PPRC1 mRNA (PMID 27392435)
- [Cisplatin co-treated with jinfukang] results in increased expression of PPT2-EGFL8 mRNA (PMID 27392435)
- [Cisplatin co-treated with jinfukang] results in increased expression of PPY mRNA (PMID 27392435)
- [Cisplatin co-treated with jinfukang] results in increased expression of PRAP1 mRNA (PMID 27392435)
- [Cisplatin co-treated with jinfukang] results in increased expression of PRCD mRNA (PMID 27392435)
- [Cisplatin co-treated with jinfukang] results in increased expression of PRDM13 mRNA (PMID 27392435)
- [Cisplatin co-treated with jinfukang] results in increased expression of PRDX1 mRNA (PMID 27392435)
- [Cisplatin co-treated with jinfukang] results in decreased expression of PRH1-PRR4 mRNA (PMID 27392435)
- [Cisplatin co-treated with jinfukang] results in decreased expression of PRICKLE1 mRNA (PMID 27392435)
- [Cisplatin co-treated with jinfukang] results in decreased expression of PRICKLE2 mRNA (PMID 27392435)
- [Cisplatin co-treated with jinfukang] results in increased expression of PRICKLE4 mRNA (PMID 27392435)
- [Cisplatin co-treated with jinfukang] results in decreased expression of PRKAA2 mRNA (PMID 27392435)
- [Cisplatin co-treated with jinfukang] results in decreased expression of PRKACB mRNA (PMID 27392435)
- Cisplatin promotes the reaction [jinfukang results in decreased expression of PRKCA mRNA] (PMID 27392435)
- jinfukang promotes the reaction [Cisplatin results in decreased expression of PRKCA mRNA] (PMID 27392435)
- [Cisplatin co-treated with jinfukang] results in increased expression of PRKCD mRNA (PMID 27392435)
- Cisplatin promotes the reaction [jinfukang results in decreased expression of PRKCE mRNA] (PMID 27392435)
- jinfukang promotes the reaction [Cisplatin results in decreased expression of PRKCE mRNA] (PMID 27392435)
- [Cisplatin co-treated with jinfukang] results in increased expression of PRKCQ-AS1 mRNA (PMID 27392435)
- Cisplatin promotes the reaction [jinfukang results in increased expression of PRKCZ mRNA] (PMID 27392435)
- jinfukang promotes the reaction [Cisplatin results in increased expression of PRKCZ mRNA] (PMID 27392435)
- Cisplatin promotes the reaction [jinfukang results in decreased expression of PRKD1 mRNA] (PMID 27392435)
- jinfukang promotes the reaction [Cisplatin results in decreased expression of PRKD1 mRNA] (PMID 27392435)
- [Cisplatin co-treated with jinfukang] results in increased expression of PRKD2 mRNA (PMID 27392435)
- [Cisplatin co-treated with jinfukang] results in increased expression of PRKX mRNA (PMID 27392435)
- [Cisplatin co-treated with jinfukang] results in increased expression of PRMT2 mRNA (PMID 27392435)
- [Cisplatin co-treated with jinfukang] results in decreased expression of PROB1 mRNA (PMID 27392435)
- [Cisplatin co-treated with jinfukang] results in increased expression of PROCR mRNA (PMID 27392435)
- Cisplatin promotes the reaction [jinfukang results in increased expression of PRODH mRNA] (PMID 27392435)
- jinfukang promotes the reaction [Cisplatin results in increased expression of PRODH mRNA] (PMID 27392435)
- [Cisplatin co-treated with jinfukang] results in increased expression of PRORSD1P mRNA (PMID 27392435)
- [Cisplatin co-treated with jinfukang] results in decreased expression of PROX1 mRNA (PMID 27392435)
- [Cisplatin co-treated with jinfukang] results in decreased expression of PRPF3 mRNA (PMID 27392435)
- [Cisplatin co-treated with jinfukang] results in decreased expression of PRPF38B mRNA (PMID 27392435)
- [Cisplatin co-treated with jinfukang] results in increased expression of PRPF40B mRNA (PMID 27392435)
- [Cisplatin co-treated with jinfukang] results in increased expression of PRR13 mRNA (PMID 27392435)
- [Cisplatin co-treated with jinfukang] results in increased expression of PRR15 mRNA (PMID 27392435)
- [Cisplatin co-treated with jinfukang] results in increased expression of PRR19 mRNA (PMID 27392435)
- [Cisplatin co-treated with jinfukang] results in increased expression of PRR5 mRNA (PMID 27392435)
- [Cisplatin co-treated with jinfukang] results in increased expression of PRRG2 mRNA (PMID 27392435)
- [Cisplatin co-treated with jinfukang] results in increased expression of PRRT2 mRNA (PMID 27392435)
- [Cisplatin co-treated with jinfukang] results in increased expression of PRSS57 mRNA (PMID 27392435)
- [Cisplatin co-treated with jinfukang] results in increased expression of PRXL2A mRNA (PMID 27392435)
- [Cisplatin co-treated with jinfukang] results in increased expression of PSAT1 mRNA (PMID 27392435)
- [Cisplatin co-treated with jinfukang] results in increased expression of PSMB6 mRNA (PMID 27392435)
- [Cisplatin co-treated with jinfukang] results in increased expression of PSMB8 mRNA (PMID 27392435)
- [Cisplatin co-treated with jinfukang] results in increased expression of PSMB9 mRNA (PMID 27392435)
- [Cisplatin co-treated with jinfukang] results in decreased expression of PSMD12 mRNA (PMID 27392435)
- [Cisplatin co-treated with jinfukang] results in increased expression of PSME2 mRNA (PMID 27392435)
- [Cisplatin co-treated with jinfukang] results in increased expression of PSMG3-AS1 mRNA (PMID 27392435)
- [Cisplatin co-treated with jinfukang] results in decreased expression of PSORS1C2 mRNA (PMID 27392435)
- [Cisplatin co-treated with jinfukang] results in increased expression of PTAFR mRNA (PMID 27392435)
- [Cisplatin co-treated with jinfukang] results in decreased expression of PTBP2 mRNA (PMID 27392435)
- [Cisplatin co-treated with jinfukang] results in decreased expression of PTCH2 mRNA (PMID 27392435)
- [Cisplatin co-treated with jinfukang] results in decreased expression of PTCHD4 mRNA (PMID 27392435)
- [Cisplatin co-treated with jinfukang] results in increased expression of PTGES mRNA (PMID 27392435)
- [Cisplatin co-treated with jinfukang] results in increased expression of PTGR1 mRNA (PMID 27392435)
- [Cisplatin co-treated with jinfukang] results in increased expression of PTGR2 mRNA (PMID 27392435)
- [Cisplatin co-treated with jinfukang] results in increased expression of PTGS2 mRNA (PMID 27392435)
- Cisplatin promotes the reaction [jinfukang results in decreased expression of PTHLH mRNA] (PMID 27392435)
- jinfukang promotes the reaction [Cisplatin results in decreased expression of PTHLH mRNA] (PMID 27392435)
- [Cisplatin co-treated with jinfukang] results in increased expression of PTK7 mRNA (PMID 27392435)
- [Cisplatin co-treated with jinfukang] results in decreased expression of PTPN14 mRNA (PMID 27392435)
- [Cisplatin co-treated with jinfukang] results in decreased expression of PTPN21 mRNA (PMID 27392435)
- [Cisplatin co-treated with jinfukang] results in increased expression of PTPN3 mRNA (PMID 27392435)
- [Cisplatin co-treated with jinfukang] results in increased expression of PTPN6 mRNA (PMID 27392435)
- Cisplatin promotes the reaction [jinfukang results in increased expression of PTPN6 mRNA] (PMID 27392435)
- jinfukang promotes the reaction [Cisplatin results in increased expression of PTPN6 mRNA] (PMID 27392435)
- [Cisplatin co-treated with jinfukang] results in increased expression of PTPRB mRNA (PMID 27392435)
- [Cisplatin co-treated with jinfukang] results in increased expression of PTPRCAP mRNA (PMID 27392435)
- [Cisplatin co-treated with jinfukang] results in decreased expression of PTPRG mRNA (PMID 27392435)
- Cisplatin promotes the reaction [jinfukang results in decreased expression of PTPRK mRNA] (PMID 27392435)
- jinfukang promotes the reaction [Cisplatin results in decreased expression of PTPRK mRNA] (PMID 27392435)
- [Cisplatin co-treated with jinfukang] results in decreased expression of PTPRN2 mRNA (PMID 27392435)
- [Cisplatin co-treated with jinfukang] results in increased expression of PTPRU mRNA (PMID 27392435)
- [Cisplatin co-treated with jinfukang] results in increased expression of PTTG1 mRNA (PMID 27392435)
- [Cisplatin co-treated with jinfukang] results in decreased expression of PTX3 mRNA (PMID 27392435)
- [Cisplatin co-treated with jinfukang] results in decreased expression of PVR mRNA (PMID 27392435)
- [Cisplatin co-treated with jinfukang] results in increased expression of PVRIG mRNA (PMID 27392435)
- [Cisplatin co-treated with jinfukang] results in increased expression of PVRL1 mRNA (PMID 27392435)
- [Cisplatin co-treated with jinfukang] results in increased expression of PWWP3A mRNA (PMID 27392435)
- [Cisplatin co-treated with jinfukang] results in decreased expression of PXDC1 mRNA (PMID 27392435)
- [Cisplatin co-treated with jinfukang] results in increased expression of PXDN mRNA (PMID 27392435)
- [Cisplatin co-treated with jinfukang] results in decreased expression of PXK mRNA (PMID 27392435)
- [Cisplatin co-treated with jinfukang] results in increased expression of PXN-AS1 mRNA (PMID 27392435)
- [Cisplatin co-treated with jinfukang] results in increased expression of PYCARD mRNA (PMID 27392435)
- [Cisplatin co-treated with jinfukang] results in decreased expression of PYGM mRNA (PMID 27392435)
- [Cisplatin co-treated with jinfukang] results in increased expression of PYM1 mRNA (PMID 27392435)
- [Cisplatin co-treated with jinfukang] results in increased expression of QARS1 mRNA (PMID 27392435)
- [Cisplatin co-treated with jinfukang] results in decreased expression of QPCT mRNA (PMID 27392435)
- [Cisplatin co-treated with jinfukang] results in increased expression of QPRT mRNA (PMID 27392435)
- [Cisplatin co-treated with jinfukang] results in decreased expression of QRICH2 mRNA (PMID 27392435)
- [Cisplatin co-treated with jinfukang] results in increased expression of QTGAL mRNA (PMID 27392435)
- [Cisplatin co-treated with jinfukang] results in decreased expression of QTMAN mRNA (PMID 27392435)
- [Cisplatin co-treated with jinfukang] results in decreased expression of QTRT2 mRNA (PMID 27392435)
- [Cisplatin co-treated with jinfukang] results in increased expression of RAB11B-AS1 mRNA (PMID 27392435)
- [Cisplatin co-treated with jinfukang] results in decreased expression of RAB23 mRNA (PMID 27392435)
- [Cisplatin co-treated with jinfukang] results in increased expression of RAB24 mRNA (PMID 27392435)
- [Cisplatin co-treated with jinfukang] results in increased expression of RAB26 mRNA (PMID 27392435)
- [Cisplatin co-treated with jinfukang] results in decreased expression of RAB30 mRNA (PMID 27392435)
- [Cisplatin co-treated with jinfukang] results in decreased expression of RAB32 mRNA (PMID 27392435)
- [Cisplatin co-treated with jinfukang] results in increased expression of RAB37 mRNA (PMID 27392435)
- [Cisplatin co-treated with jinfukang] results in increased expression of RAB3A mRNA (PMID 27392435)
